3-ketoacyl-CoA thiolase (fadA, b3845, UniProt P21151); also called Acetyl-CoA acyltransferase, Beta-ketothiolase, Fatty acid oxidation complex subunit beta

Organism: Escherichia coli K-12 MG1655
EC: 2.3.1.16
Location: Cytoplasm
General function: Involved in acetyl-CoA C-acyltransferase activity
Specific function: Catalyzes the final step of fatty acid oxidation in which acetyl-CoA is released and the CoA ester of a fatty acid two carbons shorter is formed. Involved in the aerobic and anaerobic degradation of long-chain fatty acids

Reactions
2 Acetyl-CoA <=> Acetoacetyl-CoA + Coenzyme A (R00238; PMID 21988831)
Acetyl-CoA + Butanoyl-CoA <=> Coenzyme A + 3-Oxohexanoyl-CoA
Acyl-CoA + Acetyl-CoA <=> Coenzyme A + 3-Oxoacyl-CoA
3-oxo-opc8-coa => OPC6-CoA
3-Oxo-OPC6-CoA => OPC4-CoA
a 3-oxoacyl-CoA  + Coenzyme A => Acetyl-CoA + a 2,3,4-saturated fatty acyl CoA
Acetoacetyl-CoA + Coenzyme A => Acetyl-CoA + Succinyl-CoA
3-Oxohexanoyl-CoA + Coenzyme A => Acetyl-CoA + Octanoyl-CoA
3-Oxooctanoyl-CoA + Coenzyme A => Acetyl-CoA + Decanoyl-CoA (n-C10:0CoA) + Decanoyl-CoA (N-C10:0CoA)
3-Oxooctadecanoyl-CoA + Coenzyme A => Acetyl-CoA + Stearoyl-CoA

Pathways
Benzoate degradation via hydroxylation (ec00362); Biosynthesis of unsaturated fatty acids (ec01040); Ethylbenzene degradation (ec00642); Fatty acid elongation in mitochondria (ec00062); Fatty acid metabolism (ec00071); Geraniol degradation (ec00281); Metabolic pathways (eco01100); Microbial metabolism in diverse environments (ec01120); Valine, leucine and isoleucine degradation (ec00280); alpha-Linolenic acid metabolism (ec00592)

Metabolites
2-Methylacetoacetyl-CoA; 3-Methylcrotonyl-CoA; 3-Oxo-OPC4-CoA; 3-Oxo-OPC6-CoA; 3-Oxoadipyl-CoA; 3-Oxodecanoyl-CoA; 3-Oxododecanoyl-CoA; 3-Oxohexadecanoyl-CoA; 3-Oxohexanoyl-CoA; 3-Oxooctadecanoyl-CoA; 3-Oxooctanoyl-CoA; 3-Oxotetradecanoyl-CoA; 3alpha,7alpha-Dihydroxy-5beta-cholestanoyl-CoA; 5-Methyl-3-oxo-4-hexenoyl-CoA; 5-Methylhex-4-enoyl-CoA; 7-Methyl-3-oxo-6-octenoyl-CoA; Acetoacetyl-CoA; Acetyl-CoA; Benzoyl acetyl-CoA; Butyryl-CoA; Coenzyme A; Decanoyl-CoA (N-C10:0CoA); Hexanoyl-CoA; Lauroyl-CoA; Octanoyl-CoA; Palmityl-CoA; Propionyl-CoA; Stearoyl-CoA; Succinyl-CoA; Tetradecanoyl-CoA

Gene Ontology
Component: cell part; cytoplasm; intracellular part
Function: acetyl-CoA C-acyltransferase activity; acyltransferase activity; C-acyltransferase activity; catalytic activity; transferase activity; transferase activity, transferring acyl groups; transferase activity, transferring acyl groups other than amino-acyl groups
Process: carboxylic acid metabolic process; cellular metabolic process; fatty acid metabolic process; lipid catabolic process; lipid metabolic process; metabolic process; monocarboxylic acid metabolic process; organic acid metabolic process; oxoacid metabolic process; primary metabolic process

References
PMID 9278503, PMID 12535077, PMID 1379743, PMID 1699931, PMID 16738553, PMID 2204034, PMID 16397293, PMID 2191949